Biosynthesis of steroids: Ubiquinone/Terpenoid-quinone biosynthesis in an organism that the file does not name
Subsystem of OptFlux repository model iLB1027, a genome-scale metabolic model of an organism that the file does not name. It holds 19 reactions and 17 genes.
The model file names no subsystems; reactions are grouped by the subsystem or pathway that their identifiers have in BiGG, VMH, KEGG or MetaCyc, so a group may be only a fragment of its pathway.

- Homogentisate + All-trans-Nonaprenyl diphosphate + H+ -> CO2 + Diphosphate + 2-Methyl-6-solanyl-1,4-benzoquinol in the chloroplast. Homogentisate solanesyltransferase, encoded by G_305399.
- 3 H+ + 4alpha-Methylfecosterol + 3 Oxygen + 3 NADPH -> 3 NADP+ + CO2 + 4 H2O + Fecosterol in the cytoplasm. Fecosterol synthesis, encoded by (G_311676 and G_302687) and G_303850.
- All-trans-Nonaprenyl diphosphate + 4-Hydroxybenzoate -> 3-Nonaprenyl-4-hydroxybenzoate + Diphosphate in the mitochondrion. Hydroxybenzoate Nonaprenyltransferase, encoded by ((G_301887 and G_306770) and G_311802) and G_302259.
- 3-Nonaprenyl-4-hydroxybenzoate + NADH + Oxygen + H+ -> 3-Nonaprenyl-4,5-dihydroxybenzoate + H2O + NAD+ in the mitochondrion. Hydroxylation of 3-nonaaprenyl-4-hydroxybenzoate (NADH), no gene assigned.
- 3-Nonaprenyl-4,5-dihydroxybenzoate + S-Adenosyl-L-methionine -> 3-nonaprenyl-4-hydroxy-5-methoxybenzoate + S-Adenosyl-L-homocysteine + H+ in the mitochondrion. Dihydroxynonaprenylbenzoate methyltransferase, encoded by ((G_303354 and G_306770) and G_311802) and G_302259.
- 3-nonaprenyl-4-hydroxy-5-methoxybenzoate + H+ -> 2-nonaprenyl-6-methoxyphenol + CO2 in the mitochondrion. 3-Nonaprenyl-4-hydroxy-5-methoxybenzoate decarboxylation, no gene assigned.
- 2-nonaprenyl-6-methoxyphenol + Oxygen -> 2-nonaprenyl-6-methoxy-1,4-benzoquinone + H2O in the mitochondrion. Ubiquinone biosynthesis monooxgenase COQ6, encoded by ((G_307267 and G_306770) and G_311802) and G_302259.
- 2-nonaprenyl-6-methoxy-1,4-benzoquinone + S-Adenosyl-L-methionine -> 2-nonaprenyl-3-methyl-6-methoxy-1,4-benzoquinone + S-Adenosyl-L-homocysteine + H+ in the mitochondrion. 2-methoxy-6-nonaprenyl-1,4-benzoquinol methylase, encoded by ((G_302281 and G_306770) and G_311802) and G_302259.
- 2-nonaprenyl-3-methyl-6-methoxy-1,4-benzoquinone + NADPH + Oxygen + H+ -> 2-Decaprenyl-3-methyl-5-hydroxy-6-methoxy-1,4-benzoquinone + H2O + NADP+ in the mitochondrion. Ubiquinone biosynthesis COQ7, encoded by ((G_309134 and G_306770) and G_311802) and G_302259.
- 2-Decaprenyl-3-methyl-5-hydroxy-6-methoxy-1,4-benzoquinone + S-Adenosyl-L-methionine -> Ubiquinone-9 + S-Adenosyl-L-homocysteine + H+ in the mitochondrion. Ubiquinone biosynthesis methyltransferase COQ3, encoded by ((G_303354 and G_306770) and G_311802) and G_302259.
- 3-Nonaprenyl-4-hydroxybenzoate + NADPH + Oxygen + H+ -> 3-Nonaprenyl-4,5-dihydroxybenzoate + H2O + NADP+ in the mitochondrion. Hydroxylation of 3-nonaaprenyl-4-hydroxybenzoate (NADP), no gene assigned.
- Homogentisate + H+ + Phytyl diphosphate -> CO2 + Diphosphate + 2-Methyl-6-phytylquinol in the chloroplast. Homogentisate phytyltransferase (EC 2.5.1.115), encoded by G_306545.
- CoA + O-Succinylbenzoate + ATP -> AMP + O-Succinylbenzoyl-CoA + Diphosphate in the peroxisome. O-succinylbenzoate-CoA ligase (EC 6.2.1.26), encoded by G_302010.
- H+ + O-Succinylbenzoyl-CoA -> 1,4-Dihydroxy-2-naphthoyl-CoA + H2O in the peroxisome. O-succinylbenzoate-CoA dehydratase, encoded by G_306147.
- 1,4-Dihydroxy-2-naphthoyl-CoA + H2O -> H+ + 1,4-Dihydroxy-2-naphthoate + CoA in the peroxisome. 1,4-dihydroxy-2-naphthoyl-CoA hydrolase (EC 4.1.3.36), no gene assigned.
- Chorismate <-> Isochorismate in the chloroplast. Isochorismate synthase (EC 5.4.4.2), encoded by G_307790.
- 2-Oxoglutarate + H+ + Isochorismate -> CO2 + 2-Succinyl-5-enolpyruvyl-6-hydroxy-3-cyclohexene-1-carboxylate in the chloroplast. 2-succinyl-5-enolpyruvyl-6-hydroxy-3-cyclohexene-1-carboxylate synthase (EC 2.2.1.9), encoded by G_307790.
- 2-Succinyl-5-enolpyruvyl-6-hydroxy-3-cyclohexene-1-carboxylate -> Pyruvate + 2-Succinyl-6-hydroxy-2,4-cyclohexadiene-1-carboxylate in the chloroplast. 2-succinyl-6-hydroxy-2,4-cyclohexadiene-1-carboxylate synthase, encoded by G_Phatr_11048.
- 2-Succinyl-6-hydroxy-2,4-cyclohexadiene-1-carboxylate -> H2O + O-Succinylbenzoate in the chloroplast. O-succinylbenzoate synthase (EC 4.2.1.113), encoded by G_Phatr_11048.

Genes: G_305399, G_303354, G_306770, G_311802, G_302259, G_309134, G_311676, G_302687, G_303850, G_301887, G_Phatr_11048, G_307267, G_306545, G_306147, G_302281, G_307790, G_302010